Pathway: peptidoglycan recycling
Organism: Pectobacterium carotovorum subsp. carotovorum (strain PC1)

Class: Cell wall biogenesis

Member: Anhydro-N-acetylmuramic acid kinase, gene anmK (PC1_2380), UniProt C6DK28, EC 2.7.1.170
  1,6-anhydro-N-acetyl-beta-muramate + ATP + H2O = N-acetyl-D-muramate 6-phosphate + ADP + H(+) [RHEA:24952]
  Evidence for the pathway: by sequence model
Member: N-acetyl-D-glucosamine kinase, gene nagK (PC1_2474), UniProt C6DKQ4, EC 2.7.1.59
  N-acetyl-D-glucosamine + ATP = N-acetyl-D-glucosamine 6-phosphate + ADP + H(+) [RHEA:17417]
  Function: Catalyzes the phosphorylation of N-acetyl-D-glucosamine (GlcNAc) derived from cell-wall degradation, yielding GlcNAc-6-P.
  Evidence for the pathway: by sequence model
Member: Beta-hexosaminidase, gene nagZ (PC1_2488), UniProt C6DKR8, EC 3.2.1.52
  Hydrolysis of terminal non-reducing N-acetyl-D-hexosamine residues in N-acetyl-beta-D-hexosaminides.
  Location: Cytoplasm
  Function: Plays a role in peptidoglycan recycling by cleaving the terminal beta-1,4-linked N-acetylglucosamine (GlcNAc) from peptide-linked peptidoglycan fragments, giving rise to free GlcNAc, anhydro-N-acetylmuramic acid and anhydro-N-acetylmuramic acid-linked peptides.
  Evidence for the pathway: by sequence model
